Integrated Label-Free and 10-plex DiLeu Isobaric Tag Quantitative Methods for Profiling Changes in the Mouse Hypothalamic Neuropeptidome and Proteome: Assessment of the Impact of the Gut Microbiome
Integrated Label-Free and 10-plex DiLeu Isobaric Tag Quantitative Methods for Profiling Changes in the Mouse Hypothalamic Neuropeptidome and Proteome: Assessment of the Impact of the Gut Microbiome. Rui Liu, et al. Anal Chem. ;92(20):14021-14030. PMC7577927, F7

Neuropeptides and proteins involved in pathways: (A) circadian rhythm pathway, guanine nucleotide-binding protein (Gs), adenylate cyclase (AC), inositol 1,4,5-trisphosphate receptor (IP3R), ryanodine receptor (RyR), glutamate receptor ionotropic (NMDAR), glutamate receptor (AMPAR), calcium/calmodulin-dependent protein kinase (CaMK II), PACAP were identified; (B) glutamatergic synapse, LTP, and LTD pathways, phosphatidylinositol phospholipase C (PLC), classical protein kinase C (PKC), metabotropic glutamate receptor (mGluR), serine/threonine-protein phosphatase 2B catalytic subunit (CaN), protein phosphatase 1 regulatory subunit 1A (PPP1R1A), serine/threonine-protein phosphatase PP1 catalytic subunit (PPP1C), Ras-related protein (Rap1), glial high affinity glutamate transporter (EAAT) were identified. Red and blue arrows represent up- and down-regulated proteins in GF-mice compared with ConvR-mice, respectively.

Automatic matches of the figure's words to Mus musculus gene names (unchecked): act, gs, Gs, ac, pr, Pd, Clock, Ltp
